Summary of the pathways transduced by the primary cilium
The dynamic cilium in human diseases. Anna D'Angelo, et al. Pathogenetics. 2009;2:3-3. PMC2694804, Figure 2

A summary of the pathways transduced by the primary cilium. The primary cilium is indicated in yellow with its basis formed by the basal body. In response to fluid flow, Polycystin 1 (PC1) and Polycystin 2 (PC2) are able to control the cell cycle. The platelet-derived growth factor alpha (PDGFα) signaling controls cell cycle and is transduced through the primary cilium. Vangl2 and Inv localize to primary cilia. Vangl2 is important for the planar cell polarity (PCP) pathway. Inv is the molecular switch between the PCP and Wnt pathways. Sonic hedgehog (Shh) signaling acts through Smoothened (Smo) that localizes to the primary cilium.

Automatic matches of the figure's words to Homo sapiens gene names (unchecked): SHH, SMO, VANGL2, PDGFRA, PDGFA
